Regulated entity: PIM2
Type: protein
Organism: Homo sapiens
Identifier: Q9P1W9
Protein name: Serine/threonine-protein kinase pim-2

Curated causal relations that act on it:
FLT3 (Receptor-type tyrosine-protein kinase FLT3) increases the expression of PIM2 by transcriptional regulation (indirect).
  Evidence (PMID 15769897; Mus musculus): The serine-threonine kinase Pim-2 is a functionally relevant downstream target of STAT5.24 Here, we observed only a weak induction of Pim-2 by Flt3-D835Y compared to the effects of Flt3-ITD.

SOX17/POU5F1 (complex: POU5F1, SOX17) increases the expression of PIM2 by transcriptional regulation.
  Evidence (PMID 31583686): Both SOX2 and SOX17 are able to partner with OCT4 and, as a consequence, recognize and bind specific binding motifs.6, 7 In human and mouse ESCs, SOX2/OCT4 bind to canonical motifs (CTTTGTCATGCAAAT-like), which are composite SOX (CATTGTC-like) and OCT (ATGCAAAT-like) motifs This way SOX17 and SOX2 regulate a common set of pluripotency and GC-related genes (PRDM14, DPPA4, TDGF1, NANOG, LIN28A, TRIM71, OTX2, PIM2) (Fig. 6). Additionally, in TCam-2 cells SOX17 binds to compressed motifs or SOX motifs (not bound by SOX2 in ECs), thereby regulating the PGC specifiers PRDM1 and TFAP2C, the GC-related genes NANOS3 and BMP7 and the cancer-related genes MYC and IGF1 (Fig. 6). In 2102EP cells, SOX2 further binds canonical elements or SOX motifs (not bound by SOX17 in TCam-2), regulating additional pluripotency genes (GDF3, LEFTY2, SALL4, SOX2 and POU5F1) (Fig. 6).

SOX2/POU5F1 (complex: SOX2, POU5F1) increases the expression of PIM2 by transcriptional regulation.
  Evidence (PMID 31583686): Both SOX2 and SOX17 are able to partner with OCT4 and, as a consequence, recognize and bind specific binding motifs.6, 7 In human and mouse ESCs, SOX2/OCT4 bind to canonical motifs (CTTTGTCATGCAAAT-like), which are composite SOX (CATTGTC-like) and OCT (ATGCAAAT-like) motifs This way SOX17 and SOX2 regulate a common set of pluripotency and GC-related genes (PRDM14, DPPA4, TDGF1, NANOG, LIN28A, TRIM71, OTX2, PIM2) (Fig. 6). Additionally, in TCam-2 cells SOX17 binds to compressed motifs or SOX motifs (not bound by SOX2 in ECs), thereby regulating the PGC specifiers PRDM1 and TFAP2C, the GC-related genes NANOS3 and BMP7 and the cancer-related genes MYC and IGF1 (Fig. 6). In 2102EP cells, SOX2 further binds canonical elements or SOX motifs (not bound by SOX17 in TCam-2), regulating additional pluripotency genes (GDF3, LEFTY2, SALL4, SOX2 and POU5F1) (Fig. 6).

STAT5A (Signal transducer and activator of transcription 5A) increases the expression of PIM2 by transcriptional regulation.
  Evidence (PMID 15769897; Mus musculus): The serine-threonine kinase Pim-2 is a functionally relevant downstream target of STAT5. Here, we observed only a weak induction of Pim-2 by Flt3-D835Y compared to the effects of Flt3-ITD.
  Evidence (PMID 16146838): The results of 2 microarray experiments demonstrated that the aberrant activation of STAT proteins by Flt3-ITDs resulted in the up-regulation of several STAT5-responsive genes, such as Pim-1, Pim-2, and members of the SOCS (suppressor of cytokine signaling) protein family. These results are particularly interesting because recent data point to an important role of Pim kinases in the antiapoptosis of hematopoietic cells.

SGI-1776 (chemical) down-regulates PIM2 by chemical inhibition.
  Evidence (Other; Homo sapiens; Selleck)

FOXN3 (Forkhead box protein N3) represses the expression of PIM2 by transcriptional regulation.
  Evidence (PMID 24403608; Homo sapiens, NCI-H1299 cell): CHES1/FOXN3 regulates cell proliferation by repressing PIM2 and protein biosynthesis.